MNXR195877: N,N-dimethyl-1,4-phenylenediamine,aniline:NADP+ oxidoreductase

Reaction: para-(Dimethylamino)azobenzene (MNXM1371261) + 2 H(+) (MNXM1) + 2 NADPH (MNXM738702) = N,N-dimethyl-1,4-phenylenediamine (MNXM3664) + 2 NADP(+) (MNXM5) + aniline (MNXM741)
Mass and charge balanced.
Compounds:
- para-(Dimethylamino)azobenzene (MNXM1371261; keggC:C03764), C14H15N3, charge 0, SMILES CN(C)C1=CC=C(/N=N/C2=CC=CC=C2)C=C1
- H(+) (MNXM1; mnx:PROTON), H, charge 1, SMILES [H+]
- NADPH (MNXM738702; chebi:57783), C21H26N7O17P3, charge -4, SMILES NC(=O)C1=CN([C@@H]2O[C@H](COP(=O)([O-])OP(=O)([O-])OC[C@H]3O[C@@H](N4C=NC5=C4N=CN=C5N)[C@H](OP(=O)([O-])[O-])[C@@H]3O)[C@@H](O)[C@H]2O)C=CC1
- N,N-dimethyl-1,4-phenylenediamine (MNXM3664; chebi:15783), C8H12N2, charge 0, SMILES CN(C)C1=CC=C(N)C=C1
- NADP(+) (MNXM5; chebi:58349), C21H25N7O17P3, charge -3, SMILES NC(=O)C1=CC=C[N+]([C@@H]2O[C@H](COP(=O)([O-])OP(=O)([O-])OC[C@H]3O[C@@H](N4C=NC5=C4N=CN=C5N)[C@H](OP(=O)([O-])[O-])[C@@H]3O)[C@@H](O)[C@H]2O)=C1
- aniline (MNXM741; chebi:17296), C6H7N, charge 0, SMILES NC1=CC=CC=C1
EC numbers: 1.7.1.6 (azobenzene reductase)

The same reaction in each source database:
- KEGG R05711 (N,N-dimethyl-1,4-phenylenediamine,aniline:NADP+ oxidoreductase): N,N-Dimethyl-1,4-phenylenediamine + Aniline + 2 NADP+ <=> para-(Dimethylamino)azobenzene + 2 NADPH + 2 H+
- MetaCyc AZOBENZENE-REDUCTASE-RXN: N,N-dimethyl-1,4-phenylenediamine + aniline + 2 NADP+ <= 4-dimethylaminophenylazobenzene + 2 NADPH + 2 H+
- ModelSEED rxn14023 (N,N-dimethyl-1,4-phenylenediamine, aniline:NADP+ oxidoreductase; N,N-dimethyl-4-phenylazoaniline azoreductase; NAD(P)H:1-(4'-sulfophenylazo)-2-naphthol oxidoreductase; NADPH2-dependent azoreductase; NADPH2:4-(dimethylamino)azobenzene oxidoreductase; NC-reductase; R05711; azo reductase; azo-dye reductase; azobenzene reductase; azoreductase; dibromopropylaminophenylazobenzoic azoreductase; dimethylaminobenzene reductase; methyl red azoreductase; new coccine (NC)-reductase; nicotinamide adenine dinucleotide (phosphate) azoreductase; orange I azoreductase; orange II azoreductase; p-aminoazobenzene reductase; p-dimethylaminoazobenzene azoreductase): 2 NADP + Aniline + p-Amino-N,N-dimethylaniline = 2 NADPH + 3 H+ + Methyl yellow
